MNXR195114: reaction in the MetaNetX namespace

Reaction: Sep-tRNA(Cys) (MNXM1137439) + EF1-alpha (MNXM1137440) = Enzyme-ligand complex (MNXM162296)
Not balanced or not checked.
Compounds:
- Sep-tRNA(Cys) (MNXM1137439; sabiorkM:32080)
- EF1-alpha (MNXM1137440; sabiorkM:32081)
- Enzyme-ligand complex (MNXM162296; sabiorkM:29030)

The same reaction in each source database:
- SABIO-RK 15725: Sep-tRNA(Cys) + EF1-alpha = Enzyme-ligand complex
